Automatic matches of the figure's words to Caenorhabditis elegans gene names (unchecked): egl-10, goa-1, dgk-1, unc-13, egl-8, egl-30, eat-16

Caption: Model based on the findings of , , , , and . An alternative arrangement, in which GOA-1 acts through EAT-16, is equally consistent with the available data (). Arrows denote activation. Bars at the end of a line denote inhibition. Proteins that promote or activate synaptic transmission are shown in green blocks. Reducing the function of these proteins results in aldicarb resistance and reduced locomotion rates. Proteins that inhibit synaptic transmission are shown in red blocks. Reducing the function of these proteins results in aldicarb hypersensitivity and hyperactive locomotion. Neurotransmitter inputs into this pathway are not specified.
Paper: RIC-8 (Synembryn): A Novel Conserved Protein that Is Required for Gqα Signaling in the C. elegans Nervous System. Kenneth G. Miller, et al. Neuron. ;27(2):289-299. PMC4704990, F1
Pathway figure: RIC-8 (Synembryn): A Novel Conserved Protein that Is Required for GqA Signaling in the C. elegans Nervous System
